Caption: Main pathways targeted by NU at low doses: The main discriminating metabolites identified in urine and plasma are in white boxes. They show that tryptophan and nicotinate–nicotinamide metabolism (https://smpdb.ca; 2021) represent the main targets of acute NU exposure: (a) the kynurenine pathway leading to nicotinate–nicotinamide metabolism and NAD+ synthesis and (b) the serotonin pathway are both highlighted by the metabolomic analysis of urine and plasma samples collected at different times following the exposure of rats. The heat maps associated with each discriminating metabolite show both their relative levels change (green decrease and red increase) and the corresponding time for it was identified as the most discriminating (black if not significantly discriminating).
Paper: Early Metabolomic Markers of Acute Low-Dose Exposure to Uranium in Rats. Stéphane Grison, et al. Metabolites. 2022 May;12(5):421. PMC9147032, F3
Pathway figure: Early Metabolomic Markers of Acute Low-Dose Exposure to Uranium in Rats
